Organism: Homo sapiens
Source: UniProt tissue, tissue

Members (5):
FOLH1, ITGA2B, LRRC26, PATE1, WDR19

Category: Normal prostate